3-O-(beta-D-galactosyl-(1->3)-beta-D-galactosyl-(1->4)-beta-D-xylosyl)-L-seryl-[protein] + ATP = 3-O-(beta-D-galactosyl-(1->3)-beta-D-galactosyl-(1->4)-beta-D-2-O-phosphoxylosyl)-L-seryl-[protein] + ADP + H(+)
Rhea reaction RHEA:19461

Left side:
- 3-O-(beta-D-galactosyl-(1->3)-beta-D-galactosyl-(1->4)-beta-D-xylosyl)-L-seryl-[protein]: GENERIC:12571; reactive part O(3)-(beta-D-galactosyl-(1->3)-beta-D-galactosyl-(1->4)-beta-D-xylosyl)-L-serine residue (CHEBI:132090)
- ATP [ATP(4−)]: CHEBI:30616; formula C10H12N5O13P3, charge -4; SMILES Nc1ncnc2c1ncn2[C@@H]1O[C@H](COP(=O)([O-])OP(=O)([O-])OP(=O)([O-])[O-])[C@@H](O)[C@H]1O
Right side:
- 3-O-(beta-D-galactosyl-(1->3)-beta-D-galactosyl-(1->4)-beta-D-2-O-phosphoxylosyl)-L-seryl-[protein]: GENERIC:14558; reactive part O(3)-(beta-D-galactosyl-(1->3)-beta-D-galactosyl-(1->4)-beta-D-2-O-phospho-xylosyl)-L-serine residue (CHEBI:140494)
- ADP [ADP(3−)]: CHEBI:456216; formula C10H12N5O10P2, charge -3; SMILES Nc1ncnc2c1ncn2[C@@H]1O[C@H](COP(=O)([O-])OP(=O)([O-])[O-])[C@@H](O)[C@H]1O
- H(+) [hydron]: CHEBI:15378; formula H, charge 1; SMILES [H+]
Reaction SMILES (left to right): *N[C@@H](CO[C@@H]1OC[C@@H](O[C@@H]2O[C@H](CO)[C@H](O)[C@H](O[C@@H]3O[C@H](CO)[C@H](O)[C@H](O)[C@H]3O)[C@H]2O)[C@H](O)[C@H]1O)C(*)=O.NC1=NC=NC2=C1N=CN2[C@@H]1O[C@H](COP(=O)([O-])OP(=O)([O-])OP(=O)([O-])[O-])[C@@H](O)[C@H]1O>>*N[C@@H](CO[C@@H]1OC[C@@H](O[C@@H]2O[C@H](CO)[C@H](O)[C@H](O[C@@H]3O[C@H](CO)[C@H](O)[C@H](O)[C@H]3O)[C@H]2O)[C@H](O)[C@H]1OP(=O)([O-])[O-])C(*)=O.NC1=NC=NC2=C1N=CN2[C@@H]1O[C@H](COP(=O)([O-])OP(=O)([O-])[O-])[C@@H](O)[C@H]1O.[H+]
Status: approved, chemically balanced.

Enzymes curated in Swiss-Prot (4 proteins, 4 organisms):
- Homo sapiens (Human): FAM20B, Glycosaminoglycan xylosylkinase (O75063; experimental; PMID:19473117)
- Danio rerio (Zebrafish) (Brachydanio rerio): fam20b, Glycosaminoglycan xylosylkinase (Q5RH51; by similarity)
- Drosophila melanogaster (Fruit fly): CG3631, Glycosaminoglycan xylosylkinase homolog (Q95T10; by similarity)
- Mus musculus (Mouse): Fam20b, Glycosaminoglycan xylosylkinase (Q8VCS3; by similarity)

Literature: PMID:18400750, PMID:19473117
